N-(3-(2-dimethylamino)ethoxy-4-methoxyphenyl)-2'-methyl-4'-(5-methyl-1,2,4-oxadiazol-3-yl)-(1,1'-biphenyl)-4-carboxamide
Rattus norvegicus, Comparative Toxicogenomics Database, MeSH C108531

Interactions in context:
- N-(3-(2-dimethylamino)ethoxy-4-methoxyphenyl)-2'-methyl-4'-(5-methyl-1,2,4-oxadiazol-3-yl)-(1,1'-biphenyl)-4-carboxamide affects the reaction [[CP 94253 binds to and results in increased activity of 5-HT1B protein] which affects the susceptibility to Cocaine] (PMID 19211971)
- [N-(3-(2-dimethylamino)ethoxy-4-methoxyphenyl)-2'-methyl-4'-(5-methyl-1,2,4-oxadiazol-3-yl)-(1,1'-biphenyl)-4-carboxamide binds to and results in decreased activity of 5-HT1B protein] which results in decreased susceptibility to Cocaine (PMID 19211971)
